CPD-19724 (cpd36691) in ModelSEED biochemistry

formula C15H3O3R9, charge 0; SMILES *c1c(*)c(*)c(C2Oc3c(*)c(*)c(*)c(*)c3C(=O)C2O)c(*)c1*

Synonyms: a 3,4-dehydro-3,4-flavan-diol

MetaCyc CPD-19724

Formed in:
- CPD-19723 <=> CPD-19724 (rxn47362)
Consumed in:
- CPD-19724 <=> Dihydroflavonols (rxn43598)